Pathway: menaquinone biosynthesis
Organism: Bacillus pumilus (strain SAFR-032)

Class: Quinol/quinone metabolism

Member: 2-succinyl-5-enolpyruvyl-6-hydroxy-3-cyclohexene-1-carboxylate synthase, gene menD (BPUM_2718), UniProt A8FGK9, EC 2.2.1.9
  isochorismate + 2-oxoglutarate + H(+) = 5-enolpyruvoyl-6-hydroxy-2-succinyl-cyclohex-3-ene-1-carboxylate + CO2 [RHEA:25593]
  Cofactors: Mg(2+), Mn(2+), thiamine diphosphate
  Evidence for the pathway: by sequence model
Member: 2-succinylbenzoate--CoA ligase, gene menE (BPUM_2715), UniProt A8FGK6, EC 6.2.1.26
  2-succinylbenzoate + ATP + CoA = 2-succinylbenzoyl-CoA + AMP + diphosphate [RHEA:17009]
  Function: Converts 2-succinylbenzoate (OSB) to 2-succinylbenzoyl-CoA (OSB-CoA).
  Evidence for the pathway: by sequence model

Sub-pathway: menaquinol from 1,4-dihydroxy-2-naphthoate
Step 2 of 2: Demethylmenaquinone methyltransferase, gene menG (BPUM_2006), UniProt A8FEK9, EC 2.1.1.163
  a 2-demethylmenaquinol + S-adenosyl-L-methionine = a menaquinol + S-adenosyl-L-homocysteine + H(+) [RHEA:42640]
  Function: Methyltransferase required for the conversion of demethylmenaquinol (DMKH2) to menaquinol (MKH2).
  Evidence for the pathway: by sequence model
